Pathway figure: Epigenetic Regulation of the Non-Coding Genome: Opportunities for Immuno-Oncology
Paper: Epigenetic Regulation of the Non-Coding Genome: Opportunities for Immuno-Oncology. Maria J. Barrero. Epigenomes. 2020 Sep;4(3):22. PMC8594693, F4
Candidate Homo sapiens genes, from OCR of the figure and alias matching: ADAR, IFIH1, IFNA1, PLAAT4, RIGI, ROBO3, MAVS, EMD, GCY, JAK1, JAK2, JAK3, TYK2, IFNR, IFNAR2

Caption: dsRNA sensing. dsRNAs accumulate in the cytoplasm as a result of retrotransposon transcription. These dsRNAs can be edited by ADAR1 or recognized by MDA5 and RIG-1 that activate and nucleate self-assembly of the mitochondrial antiviral-signaling protein (MAVS). This will result in the activation of interferon regulatory transcription factors (IRFs) that activate the expression of interferons (IFNs) type I and III. These IFNs will bind to their receptors in an autocrine or paracrine fashion and induce the expression of interferon stimulated genes (ISGs) by activating the JAK/STAT pathway. ISGs are typically involved in apoptosis, antigen processing, and presentation and chemotaxis of immune cells.
